Unraveling the Molecular Signatures of Oxidative Phosphorylation to Cope with the Nutritionally Changing Metabolic Capabilities of Liver and Muscle Tissues in Farmed Fish
Unraveling the Molecular Signatures of Oxidative Phosphorylation to Cope with the Nutritionally Changing Metabolic Capabilities of Liver and Muscle Tissues in Farmed Fish. Azucena Bermejo-Nogales, et al. PLoS One. 2015;10(4):e0122889. PMC4398389, Fig 1

Mitochondrial-encoded genes are highlighted in bold. Assembly factors are indicated in italics.

Automatic matches of the figure's words to Homo sapiens gene names (unchecked): MT-ND1, MT-ND2, MT-ND6, NDUFA10, NDUFA1, NDUFA2, NDUFA3, COXFA4L2, NDUFA6, NDUFA7, NDUFA9, NDUFA11, NDUFA12, NDUFA13, NDUFB1, NDUFB2, NDUFB3, NDUFB4, NDUFB5, NDUFB6, NDUFB7, NDUFB8, NDUFB9, NDUFB10, NDUFB11, NDUFC1, NDUFC2, NDUFS5, NDUFS4, NDUFS7, NDUFS2, NDUFS3, NDUFS6, NDUFV1, NDUFV2, NDUFV3, NDUFAF2, SDHA, SDHD, SDHB, SDHC, UQCRC1, UQCRFS1, UQCR10, CYC1, UQCRC2, UQCRH, UQCRB, UQCRQ, SDHAF2, SDHAF1, COXFA4, COX6A1, COX6C, COX7C, COX15, SURF1, MT-ATP6, MT-ATP8, OSCP1, ATPAF2
